A KEGG ortholog group

The ortholog described above: (+)-alpha-pinene synthase
KEGG ortholog K21981
Symbol: PT30
EC: 4.2.3.121
